Organism: Homo sapiens

Receptors in cell-cell communication lists:
1. EGFR (Epidermal growth factor receptor): listed by Cellinker (via LIANA)

Ligand: PTGIR
Protein name: Prostacyclin receptor